Reaction: 13-Desoxypaxilline + NADPH + Oxygen + H+ <=> Paspalicine + NADP+ + 2 H2O
KEGG reaction R10361

Equation:
13-Desoxypaxilline + NADPH + Oxygen + H+ <=> Paspalicine + NADP+ + 2 H2O

Compounds:
- H2O (C00001, H2O)
- NADPH (C00005, C21H30N7O17P3)
- NADP+ (C00006, C21H29N7O17P3)
- Oxygen (C00007, O2)
- H+ (C00080, H)
- 13-Desoxypaxilline (C20531, C27H33NO3)
- Paspalicine (C20553, C27H31NO3)

Substrate-product pairs:
- NADPH / NADP+ (RC00001)
- 13-Desoxypaxilline / Paspalicine (RC03140)

Pathways:
- Indole diterpene alkaloid biosynthesis (map00403)
- Biosynthesis of secondary metabolites (map01110)

Orthologs:
- cytochrome P450 monooxygenase (PAXQ, ATMQ, K18389)

Comment:
- multifunctional cytochrome P450 monooxygenase, AtmQ
